5-enolpyruvyl-3-phosphoshikimate (cpd16125) in ModelSEED biochemistry

Formed in:
- Phosphoenolpyruvate + 3-phosphoshikimate <=> Phosphate + 5-enolpyruvyl-3-phosphoshikimate (rxn11165)
Consumed in:
- 5-enolpyruvyl-3-phosphoshikimate <=> Phosphate + Chorismate (rxn11038)